Organism: Homo sapiens

Regulation collected from pathway and interaction resources:
- AKT1 (RAC-alpha serine/threonine-protein kinase) acts on [this gene product] [HINT, HPRD, InnateDB, IntAct, NetPath, PhosphoPoint, SPIKE; PMID 10716693, 10983986, 11707444, 12009899, 25910212, 26871637, 27229929, 29997244, 25416956, 31515488, 19770358, 15169787, 16189514]
- AKT2 (RAC-beta serine/threonine-protein kinase) acts on [this gene product] [HINT, HPRD, InnateDB, Lit-BM-17, PhosphoPoint, SPIKE; PMID 10983986, 11707444, 15169787]
- AKT3 (RAC-gamma serine/threonine-protein kinase) acts on [this gene product] [HPRD, InnateDB, PhosphoPoint, SPIKE; PMID 11707444]
- CREB1 (Cyclic AMP-responsive element-binding protein 1) activates [this gene product] [SPIKE; PMID 20864035]
- TLE5 (TLE family member 5) activates [this gene product] [SPIKE; PMID 12421830]
- POU5F1 (POU domain, class 5, transcription factor 1) induces transcription of [this gene product] [ExTRI, NTNU.Curated; PMID 17183653]
- hsa-miR-29b targets the mRNA of [this gene product] [miRTarBase, miRecords; PMID 17178851, 17707831]
- hsa-miR-181b-5p targets the mRNA of [this gene product] [miRTarBase, miRecords; PMID 17178851]
- Small molecules without a cited paper, each acts on [this gene product]: 60198 [CancerDrugsDB]
- Binding partners, no direction known: CALCOCO2 [HINT, HPRD, HuRI, IntAct, SPIKE; PMID 33961781, 16189514, 21516116, 25416956, 31515488, 32296183, 17145710]; DNMT3A [HINT, HuRI, IntAct; PMID 33961781, 25416956, 31515488, 32296183]; H2AC25 [HPRD, SPIKE; PMID 16189514]; LSM3 [HuRI, IntAct; PMID 25416956, 32296183]; NTAQ1 [HuRI, IntAct; PMID 27107012, 32296183]; PRTFDC1 [HuRI, IntAct; PMID 25416956, 32296183]; [this gene product] [HINT, HuRI, IntAct, NetPath; PMID 10983986, 25416956, 32296183, 19770358]; TRAF1 [HuRI, IntAct; PMID 25416956, 27107012, 32296183]; TTC33 [HuRI, IntAct; PMID 25416956, 31515488, 32296183]; TXLNA [HINT, HuRI, IntAct; PMID 33961781, 25416956, 32296183]

Intercellular roles and location: intracellular
NetPath pathways: B cell receptor (BCR)

Target: TCL1A
Identifier: P56279
Protein name: T-cell leukemia/lymphoma protein 1A